Organism: Mus musculus
Source: PhosphoSitePlus regulatory sites

Modified sites with a known effect (5):
- S743 phosphorylation: RQSERTRsQPMVLRG | domain DUF3498 | function: activity, induced | note: phosphorylation of this site increases HRas GAP activity of S88A/T790A/S817A SunGAP mutant | PMID 25533468
- S788 phosphorylation: MDMARLPsPTKEKPP | domain DUF3498 | function: protein conformation; activity, inhibited | process: translation, induced; signaling pathway regulation | note: regulates mTORC1 signalling; S788D and T790D mutations inhibit Rap2 GAP and HRas GAP activities of SynGAP | PMID 25533468; 36315645
- T790 phosphorylation: MARLPSPtKEKPPPP | domain DUF3498 | function: activity, inhibited | note: S788D and T790D mutations inhibit Rap2 GAP and HRas GAP activities of SynGAP | PMID 25533468
- S817 phosphorylation: RPPLARSsPAYCTSS | domain DUF3498 | function: activity, induced | note: S817D mutation increases Rap2 GAP , rap1 GAP and HRas GAP activities of SynGAP | PMID 25533468
- S857 phosphorylation: GPGGRLNsSSVSNLA | domain DUF3498 | function: activity, induced | note: phosphorylation of this site increases HRas GAP activity of S88A/T790A/S817A SunGAP mutant | PMID 25533468

Protein: Syngap1 (synaptic Ras GTPase activating protein 1 homolog (rat))
Protein type: GAP; GAP, Ras
UniProt: F6SEU4
